Pathway: (R)-mevalonate degradation
Organism: Borreliella burgdorferi (strain ATCC 35210 / DSM 4680 / CIP 102532 / B31) (Borrelia burgdorferi)

Class: Metabolic intermediate metabolism

Sub-pathway: (S)-3-hydroxy-3-methylglutaryl-CoA from (R)-mevalonate
Step 1 of 1: Probable 3-hydroxy-3-methylglutaryl-coenzyme A reductase, gene BB_0685, UniProt O51628, EC 1.1.1.88
  (R)-mevalonate + 2 NAD(+) + CoA = (3S)-3-hydroxy-3-methylglutaryl-CoA + 2 NADH + 2 H(+) [RHEA:14833]
  Function: Converts HMG-CoA to mevalonate.
